MNXR105803: Y+LAT2 Utilized transport

Reaction: L-leucine [side 1] + Na(+) [side 2] + L-homoserine [side 2] = L-leucine [side 2] + Na(+) [side 1] + L-homoserine [side 1]
Mass and charge balanced. Transport between compartments.

The same reaction in each source database:
- BiGG r1891 (Y+LAT2 Utilized transport): L-Homoserine [cytosol] + Sodium [cytosol] + L-Leucine [extracellular] = L-Leucine [cytosol] + L-Homoserine [extracellular] + Sodium [extracellular]
- VMH r1891: Sodium [extracellular] + L-homoserine [extracellular] + L-leucine [cytosol] => Sodium [cytosol] + L-homoserine [cytosol] + L-leucine [extracellular]
